SynGO synapse annotation of Rps26
GO-CAM causal activity model. Organism: Mus musculus.
Rationale: 14/5/2018 Pim rule: NAS_CPLX_1 rationale: Polyribosomes are present in dendritic spines (PMID:12165474, electron microscopy). RS26 is a generally accepted constituent of the ribosome. No functions of RS26 are known independent from the ribosomal complex. Inference to term 'ribosome (GO:0005840)' part_of 'postsynapse (GO:0098794)' is trivial. C_ref CC: PMID:12165474 (dendritic spine head) P_inf CC: SynGO ID #3211 P_inf CC additional: - Distler et al.(2014), PMID:25211037, Table S1, prep:synapse Complex membership: RS26 protein is a fixed member of the 40S ribosomal subunit complex. - Shown in crystal structure (PMID:28138070, see Fig.1, name: es26) - GO annotations to 'structural constituent of ribosome' (ISO and IEA). Experimental description: "In-depth protein profiling of the postsynaptic density from mouse hippocampus using data-independent acquisition proteomics."
Gene products: Rps26

Annotated activities:
1. activity of Rps26 [PMID 25211037]
   occurs in: ribosome (part of postsynapse) [PMID 25211037]